Pathway figure: The Regulation of Protein ubiquitination through Sch9 signaling during growth
Paper: Sch9 regulates intracellular protein ubiquitination by controlling stress responses. Beibei Qie, et al. Redox Biol. 2015 Aug;5:290-300. PMC4477112, F7

Caption: The Regulation of Protein ubiquitination through Sch9 signaling during growth. A speculative model of how reduced Sch9 signaling down-regulated ubiquitinated proteins by Rim15-dependent stress-resistance pathways (left arm) and adaptive mitochondrial ROS signaling (right arm). Elevated respiration in sch9∆ cells is mediated by upregulation of the transcription factors Hap4 or Hcm1 which gives rise to increased respiration and intracellular superoxide during growth . Superoxide may serve as an adaptive signal to activate stress response genes (horizontal arrow). Therefore, although elevated cellular superoxide leads to accumulated H2O2, enhanced stress Resistance via Rim15 pathway and adaptive superoxide signal , on the other hand, diminishes H2O2 more effectively (bold arrow). Elimination of H2O2 in sch9∆ cells in turn reduces the oxidation of intracellular proteins including those of newly synthesized and their subsequent ubiquitination.
